masp1 (ZFIN:ZDB-GENE-110421-4)
Organism: Danio rerio
Type: Gene Ontology causal activity model

Annotated activities:
- masp1 acts causally upstream of or within neural crest cell migration [PMID 21258343]
- masp1 acts causally upstream of or within heart development [PMID 28258200]
- masp1 acts causally upstream of or within cranial skeletal system development [PMID 28258200]
Other statements:
- masp1 (located in cytoplasm) [PMID 25139857]